Organism: Homo sapiens
Location: Cell membrane; Multi-pass membrane protein; Cell junction; tight junction
General function: Involved in structural molecule activity
Specific function: Plays a major role in tight junction-specific obliteration of the intercellular space, through calcium- independent cell-adhesion activity
Domains: PMP22_Claudin (PF00822)

Associated metabolites
Calcium

Gene Ontology
Component: cell junction; plasma membrane part; membrane part; membrane; cell-cell junction; occluding junction; tight junction; cell part
Function: structural molecule activity

References
PMID 15489334, PMID 18083107

Protein: Claudin-9 (gene CLDN9, UniProt O95484, HMDBP07610, locus 16p13.3)